Pathway: (R)-pantothenate biosynthesis
Organism: Staphylococcus saprophyticus subsp. saprophyticus (strain ATCC 15305 / DSM 20229 / NCIMB 8711 / NCTC 7292 / S-41)

Class: Cofactor biosynthesis

Sub-pathway: (R)-pantoate from 3-methyl-2-oxobutanoate
Step 1 of 2: 3-methyl-2-oxobutanoate hydroxymethyltransferase, gene panB (SSP0154), UniProt Q4A0U0, EC 2.1.2.11
  (6R)-5,10-methylene-5,6,7,8-tetrahydrofolate + 3-methyl-2-oxobutanoate + H2O = 2-dehydropantoate + (6S)-5,6,7,8-tetrahydrofolate [RHEA:11824]
  Cofactors: Mg(2+)
  Location: Cytoplasm
  Evidence for the pathway: by sequence model

Sub-pathway: (R)-pantothenate from (R)-pantoate and beta-alanine
Step 1 of 1: Pantothenate synthetase, gene panC (SSP0155), UniProt Q4A0T9, EC 6.3.2.1
  (R)-pantoate + beta-alanine + ATP = (R)-pantothenate + AMP + diphosphate + H(+) [RHEA:10912]
  Location: Cytoplasm
  Function: Catalyzes the condensation of pantoate with beta-alanine in an ATP-dependent reaction via a pantoyl-adenylate intermediate.
  Evidence for the pathway: by sequence model
